A Balanced Tissue Composition Reveals New Metabolic and Gene Expression Markers in Prostate Cancer.
A Balanced Tissue Composition Reveals New Metabolic and Gene Expression Markers in Prostate Cancer. May-Britt Tessem, et al. PLoS One. 2016;11(4):e0153727. PMC4839647, F3

(A) Polyamine pathway. (B) TCA cycle, fatty acid synthesis and glutamine consumption. The genes up- and downregulated in the balanced dataset are highlighted in red and blue respectively. Gene names: ODC1: ornithine decarboxylase 1, SRM: spermidine synthase, SMS: spermine synthase, AMD1: adenosylmethionine decarboxylase 1, SAT1: spermidine/spermine N1-acetyltransferase 1, SMOX: spermine oxidase, ACO1/2: aconitase 1/2, CS: citrate synthase, ACLY: ATP citrate lyase, ACACA/B: acetyl-CoA carboxylase alpha/beta, FASN: fatty acid synthase, SUCLA2: succinate-CoA ligase ADP-forming beta subunit, SUCLG1/2: succinate-CoA ligase beta subunit, SDHA/B/C/D: succinate dehydrogenase complex subunit A/B/C/D.

Text mining of the figure suggests these Homo sapiens genes: ODC1, SRM, SAT1, AMD1, SMS, SMOX, FASN, ACACA, ACACB, ACLY, CS, ACO2, SUCLG2, SUCLA2, SDHA, SDHC, SDHD
Text mining of the figure suggests these Mus musculus genes: Odc1, Srm, Sat1, Amd1, Sms, Smox, Fasn, Acaca, Acacb, Acly, Cs, Aco2, Suclg2, Sucla2, Sdha, Sdhc, Sdhd
